Regulon: HcpR regulon
Organism: Clostridium acetobutylicum ATCC 824
Source: RegPrecise 3
Regulator type: Transcription factor
Regulation mode: activator
Size: 8 genes in 6 operons
Method: comparative genomics reconstruction; positions are relative to the first gene's start codon
Biological process: Nitrosative stress response
Effector: Nitric oxide
Regulator family: CRP
Regulator locus tag: CAC0884
Regulog: HcpR - Clostridia-1

Regulated operons:
- hcp. Site: TAGTAACCAATGTTACAG at -107 (score 5.8). Genes: hcp (CA_C3428): Hydroxylamine reductase (EC 1.7.-.-).
- hcp. Site: AAGTAACAATTGTTACGG at -88 (score 5.8). Genes: hcp (CA_C2750): Hydroxylamine reductase (EC 1.7.-.-).
- hcpR. Site: CAGTAACATATGTTACAC at -40 (score 5.9). Genes: hcpR (CAC0884): Nitric oxide-resposive transcriptional regulator HcpR, Crp family.
- frdX. Site: GTGTAACATATGTTACTG at -101 (score 5.9). Genes: frdX (CAC0885): 4Fe-4S ferredoxin iron-sulfur binding domain protein.
- Cbei_4355. Site: TAGTAACATAAGTTACAG at -83 (score 5.9). Genes: Cbei_4355 (CAC0362): Conserved protein.
- CAC0758-CAC0759-CAC0760. Site: TCGTAACGAAGGATACCG at -133 (score 4.6). Genes: CAC0758: no significant homology; CAC0759: Conserved protein; CAC0760: Conserved protein.
